Candidate Drosophila melanogaster genes, from OCR of the figure and alias matching: wg, dsh, Apc, arm

Caption: Internalization of DFz2 and Arrow in response to Wg. In Drosophila, Wg binds DFz2 and Arrow, inhibits cytoplasmic destruction complex, and induces β-catenin (Arm) dependent canonical signaling. Wg-DFz2-Arrow complex is internalized and transported through the entire endocytotic pathway.
Paper: Keeping Wnt Signalosome in Check by Vesicular Traffic. QIANG FENG, et al. J Cell Physiol. ;230(6):1170-1180. PMC4433473, F1
Pathway figure: Internalization of DFz2 and Arrow in response to Wg
